Organism: Sphingopyxis alaskensis (strain DSM 13593 / LMG 18877 / RB2256) (Sphingomonas alaskensis)

Sub-pathway: heme O from protoheme
Step 1 of 1: Protoheme IX farnesyltransferase, gene ctaB (Sala_1403), UniProt Q1GTA5, EC 2.5.1.141
  heme b + (2E,6E)-farnesyl diphosphate + H2O = Fe(II)-heme o + diphosphate [RHEA:28070]
  Location: Cell inner membrane; Multi-pass membrane protein
  Function: Converts heme B (protoheme IX) to heme O by substitution of the vinyl group on carbon 2 of heme B porphyrin ring with a hydroxyethyl farnesyl side group.
  Evidence for the pathway: by sequence model

Pathway: heme O biosynthesis (porphyrin-containing compound metabolism) in Sphingopyxis alaskensis (strain DSM 13593 / LMG 18877 / RB2256) (Sphingomonas alaskensis).
